Organism: Homo sapiens
Source: CollecTRI2
Regulator class: candidate transcription cofactor
Content: signed links from curated resources and from text mining of abstracts (ExTRI2); counts in brackets are statements of an increase or a decrease

Activated targets (15):
- GAA (alpha glucosidase): ExTRI2; PMID 24971578
- BCL2 (BCL2 apoptosis regulator): ExTRI2; PMID 30456894
- STMN1 (stathmin 1): ExTRI2; PMID 30456894
- CD274 (CD274 molecule): ExTRI2 (2 up, 1 down); PMID 7208038, 32325698, 27984238
- SOX2 (SRY-box transcription factor 2): ExTRI2; PMID 32969057
- MYC (MYC proto-oncogene, bHLH transcription factor): ExTRI2; PMID 30456894
- ATM (ATM serine/threonine kinase): ExTRI2; PMID 38016120
- PCNA (proliferating cell nuclear antigen): ExTRI2; PMID 30456894
- CDKN1A (cyclin dependent kinase inhibitor 1A): ExTRI2; PMID 38016120
- CCND1 (cyclin D1): ExTRI2; PMID 30456894
- POU5F1 (POU class 5 homeobox 1): ExTRI2; PMID 32969057
- ATR (ATR checkpoint kinase): ExTRI2; PMID 29342268
- BMI1 (BMI1 proto-oncogene, polycomb ring finger): ExTRI2; PMID 32969057
- PROM1 (prominin 1): ExTRI2; PMID 32969057
- MSH2 (mutS homolog 2): ExTRI2 (2 up, 0 down); PMID 19173287, 28528517, 34837403

Repressed targets (5):
- BAX (BCL2 associated X, apoptosis regulator): ExTRI2; PMID 30456894
- CAMP (cathelicidin antimicrobial peptide): ExTRI2; PMID 21278351
- CHEK1 (checkpoint kinase 1): ExTRI2; PMID 29449434
- PDCD1 (programmed cell death 1): ExTRI2; PMID 37955535
- TP53 (tumor protein p53): ExTRI2 (1 up, 1 down); PMID 29449434, 38016120

Targets with no sign in the literature, given a positive sign by the database's default rules (10):
- ACVR2A (activin A receptor type 2A): ExTRI2; PMID 25478808
- APC (APC regulator of Wnt signaling pathway): ExTRI2; PMID 9808525
- APRT (adenine phosphoribosyltransferase): ExTRI2; PMID 18538799
- DNAH8 (dynein axonemal heavy chain 8): ExTRI2; PMID 34941572
- HIF1A (hypoxia inducible factor 1 subunit alpha): ExTRI2; PMID 33181035
- HPRT1 (hypoxanthine phosphoribosyltransferase 1): ExTRI2; PMID 14767555, 18538799, 10838138, 9054582
- MSH3 (mutS homolog 3): ExTRI2; PMID 27427765
- MUTYH (mutY DNA glycosylase): ExTRI2; PMID 16720376
- NANOG (Nanog homeobox): ExTRI2; PMID 36499566
- TGFBR2 (transforming growth factor beta receptor 2): ExTRI2; PMID 25478808

Regulator: MSH6 (mutS homolog 6)
